Signaling networks in cancer cell metabolism including glycolysis, lactate production, TCA cycle, pentose phosphate pathway, oxidative phosphorylation (OXPHOS), and glutaminolysis
Therapeutic potential of microRNAs in the regulation of cancer energy metabolism. Misa Yamamoto, et al. Ann Transl Med. 2019 Dec;7(Suppl 8):S292. PMC6976493, Figure 1

Signaling networks in cancer cell metabolism including glycolysis, lactate production, TCA cycle, pentose phosphate pathway, oxidative phosphorylation (OXPHOS), and glutaminolysis. Blue-lined open square indicates the Warburg effect. Abbreviations: αKG, α-ketoglutarate; TCA cycle, tricarboxylic acid cycle; GLUT, glucose transporter; HK2, hexokinase 2; PKM 1/2, pyruvate kinase M1/2; LDHA, lactate dehydrogenase A.

Text mining of the figure suggests these Homo sapiens genes: SLC2A3, SLC2A1, HK2, PKM, LDHA
